EC 5.1.3.45: UDP-N-acetyl-alpha-D-glucosaminouronate 4-epimerase

Other names: UDP-N-acetylglucosaminuronic acid 4-epimerase
Class: Isomerases (EC 5.-.-.-) > Racemases and epimerases (EC 5.1.-.-) > Acting on carbohydrates and derivatives (EC 5.1.3.-)
Reaction catalysed:
- UDP-2-acetamido-2-deoxy-alpha-D-glucuronate = UDP-2-acetamido-2-deoxy-alpha-D-galacturonate
Rhea reactions: UDP-2-acetamido-2-deoxy-alpha-D-glucuronate = UDP-2-acetamido-2-deoxy-alpha-D-galacturonate (RHEA:81511)
Comments:
- The enzyme is found in bacteria and participates in the biosynthesis of assorted bacterial lipopolysaccharides and capsular polysaccharides.
- It contains a tightly-bound NAD(H) cofactor.
- The enzyme also catalyzes the activity of EC 5.1.3.7 with lower efficiency.
Cofactors recorded on its proteins: NAD(+) (2)
Pathways recorded on its proteins:
- Bacterial outer membrane biogenesis; LPS O-antigen biosynthesis (1)
- Capsule biogenesis; capsule polysaccharide biosynthesis (1)
- Glycan metabolism; Vi-antigen biosynthesis (1)

Swiss-Prot proteins (2 in 2 organisms):
- Pseudomonas aeruginosa: wbpP (Q8KN66)
- Salmonella typhi: wcdB (Q04973)
